MNXR182471: alcohol oxidase

Reaction: tetracosan-1-ol + O2 = H2O2 + tetracosanal
Mass and charge balanced.
Compounds:
- tetracosan-1-ol (MNXM33010; chebi:77413), C24H50O, charge 0, SMILES CCCCCCCCCCCCCCCCCCCCCCCCO
- O2 (MNXM735438; chebi:15379), O2, charge 0, SMILES O=O
- H2O2 (MNXM732620; chebi:16240), H2O2, charge 0, SMILES [H]OO[H]
- tetracosanal (MNXM83810; chebi:169310), C24H48O, charge 0, SMILES CCCCCCCCCCCCCCCCCCCCCCCC=O

The same reaction in each source database:
- ModelSEED rxn37773 (alcohol oxidase; ALCOHOL-OXIDASE-RXN.c.metaexp.CPD-7874_CPD-7885; alcohol:oxygen oxidoreductase; ethanol oxidase): O2 + 1-tetracosanol = H2O2 + tetracosanal
